# AT5G44265, protease inhibitor/seed storage/LTP family protein (Arabidopsis thaliana)

Lipid-related gene in the LIPID MAPS Proteome Database (LMP010667). Gene ID 5008293. UniProt A8MQA2.

Alternate names: protease inhibitor/seed storage/LTP family protein
Function: Plant non-specific lipid-transfer proteins transfer phospholipids as well as galactolipids across membranes. May play a role in wax or cutin deposition in the cell walls of expanding epidermal cells and certain secretory tissues (By similarity). {ECO:0000250}.
Similarity: Belongs to the plant LTP family. {ECO:0000305}.
GO function: lipid binding (IEA)
GO process: transport (IEA)
Domains: Bifunctional inhibitor/plant lipid transfer protein/seed storage helical domain